Caption: A Tryptophan can be metabolized through the indole pathway into indole, pyruvate and ammonia, catalyzed by the enzyme tryptophanase (TnaA). B Tryptophan can undergo Stickland fermentation, resulting in the production of indoleacetic acid (IAA) via the oxidative pathway or indolelactic acid (ILA), indoleacrylic acid (IAcA) and indolepropionic acid (IPA) through the reductive pathway
Paper: pH regulates gut bacterial tryptophan metabolism. Julius E. Brinck, et al. NPJ Biofilms Microbiomes. 2026;12(NA). PMC13039869, F1
Pathway figure: Gut bacterial tryptophan metabolic pathways
